Folate biosynthesis in Pseudomonas aeruginosa PAO1
Subsystem of Published model iMO1056, a genome-scale metabolic model of Pseudomonas aeruginosa PAO1. It holds 1 reaction and 1 gene.
The model file names no subsystems; reactions are grouped by the subsystem or pathway that their identifiers have in BiGG, VMH, KEGG or MetaCyc, so a group may be only a fragment of its pathway.

1. dihydroneopterin aldolase
   2-Amino-4-hydroxy-6-(D-erythro-1,2,3-trihydroxypropyl)-7,8-dihydropteridine → 2-Amino-4-hydroxy-6-hydroxymethyl-7,8-dihydropteridine + Glycolaldehyde  (cytosol)
   Genes: folB [PA0582]